Pathway figure: Pathological Features and Neuroinflammatory Mechanisms of SARS-CoV-2 in the Brain and Potential Therapeutic Approaches
Paper: Pathological Features and Neuroinflammatory Mechanisms of SARS-CoV-2 in the Brain and Potential Therapeutic Approaches. Aisha Sodagar, et al. Biomolecules. 2022 Jul;12(7):971. PMC9313047, F3
Text mining of the figure suggests these Homo sapiens genes: TLR3, ACE2, CCL2, CCL4, TH

Caption: The entry of SARS-CoV-2 in the brain via ACE2 pathway by activation of the cytokine storm. TLR or NF-κB signaling may activate the pro-inflammatory pathway after viral attachment and penetration into epithelial cells via ACE-2 receptor, followed by the development of an inflammasome. CCL-2, CCL-4, CXCL-10, and IL-6 are among the pro-inflammatory cytokines and chemokines generated as a result of this self-defense process. Immune cells, such as monocytes, macrophages, T cells, and neutrophils, are drawn to the infection site by these proteins. A pro-inflammatory feedback loop is created when T lymphocytes produce TNF- β, IL-6, IL-4, IL-12, and IL-23, increasing immune cell accumulation. CNS immune cells, astrocytes and microglia may be activated by these cytokines. IL-1, IL-6, TNF- α, and IL-8 are released as a result of the activated microglia and astrocytes. Several CNS disease-related illnesses are linked with elevated levels of these inflammatory cytokines. The figure is reproduced from Jakhmola et al. [] after permission from Springer Nature (License No. 5337121441597).
